# RNA polymerase II elongation factor ELL
KEGG ortholog K15183
Symbol: ELL

## Pathways
* Viral life cycle - HIV-1 (map03250)

## Functional classification
* KEGG Orthology (KO) > Brite Hierarchies > Protein families: metabolism > Protein phosphatases and associated proteins
* KEGG Orthology (KO) > Brite Hierarchies > Protein families: genetic information processing > Transcription machinery
* Protein phosphatases and associated proteins > Protein serine/threonine phosphatases > Phosphoprotein phosphatases (PPPs) > Protein phosphatase-1 > PP1-interacting proteins (PIPs)
* Transcription machinery > Eukaryotic type > RNA polymerase II system > Other transcription-related factors > Super elongation complex (SEC)
* Transcription machinery > Eukaryotic type > RNA polymerase II system > Other transcription-related factors > Little elongation complex (LEC)

## Genes in model organisms
* Homo sapiens (human): ELL2, ELL3, ELL
* Mus musculus (house mouse): Ell, Ell2, Ell3
* Drosophila melanogaster (fruit fly): Su(Tpl)
* Caenorhabditis elegans (nematode): ell-1
* Rattus norvegicus (rat): Ell3, Ell, Ell2, Ell2l1
* Danio rerio (zebrafish): ell2, ell, 565819
* Schizosaccharomyces pombe (fission yeast): ell1

## References
* Kong SE et al. ELL-associated factors 1 and 2 are positive regulators of RNA polymerase II elongation factor ELL. Proc Natl Acad Sci U S A 102:10094-8 (2005) PMID:16006523
* He N et al. HIV-1 Tat and host AFF4 recruit two transcription elongation factors into a bifunctional complex for coordinated activation of HIV-1 transcription. Mol Cell 38:428-38 (2010) PMID:20471948
